Pathway figure: Regulation of cellular actomyosin dynamics by Rho-GTPases
Paper: Targeting Rho-GTPases in immune cell migration and inflammation. Maté Biro, et al. Br J Pharmacol. 2014 Dec;171(24):5491-5506. PMC4282076, Figure 2

Caption: Regulation of cellular actomyosin dynamics by Rho-GTPases. Simplified regulatory pathway highlighting the central role of the Rho-GTPases Rho, Rac and Cdc42 in controlling actomyosin dynamics in cells. Rho and Rac inhibit one another and influence myosin contractility through effector kinases such as ROCK, PAK, Citron- and Lim kinase. MLCK phosphorylates MRLC, thereby promoting myosin activity. ROCK further inhibits myosin light-chain phosphatase, thus doubly contributing to myosin activation. Rho also activates formins, which together with G-actin-binding profilin, promotes actin polymerization. The nucleation-promoting factors Scar/WAVE and WASp/N-WASp are activated by both Rac and Cdc42, and induce actin polymerization either via Arp2/3 complex (branched actin networks) or via profilin-activation (unbranched actin networks). Rho affects actin polymerization dynamics via LIM kinase-mediated inhibition of cofilin, which as an actin-severing protein influences the balance between G- and F-actins.
